Son of sevenless homolog 1 (gene SOS1, UniProt Q07889, HMDBP08580, locus 2p21); also called SOS-1

Organism: Homo sapiens
Location: Cytoplasmic
General function: Involved in Rho guanyl-nucleotide exchange factor activity
Specific function: Promotes the exchange of Ras-bound GDP by GTP
Domains: PH (PF00169), RasGEF (PF00617), RasGEF_N (PF00618), RhoGEF (PF00621), Histone (PF00125)

Pathways:
Bafetinib Inhibition of BCR-ABL (SMP31699); BCR-ABL Action in CML Pathogenesis (SMP31692); Bosutinib Inhibition of BCR-ABL (SMP31698); Dasatinib Inhibition of BCR-ABL (SMP31696); Fc Epsilon Receptor I Signaling in Mast Cells (SMP00358); Imatinib Inhibition of BCR-ABL (SMP31694); Insulin Signalling (SMP00391); Nilotinib Inhibition of BCR-ABL (SMP31697); Ponatinib Inhibition of BCR-ABL (SMP31700)

Associated metabolites:
Guanosine triphosphate

Gene Ontology:
Component: cell part; intracellular
Function: rho guanyl-nucleotide exchange factor activity; ras guanyl-nucleotide exchange factor activity; small gtpase regulator activity; guanyl-nucleotide exchange factor activity; gtpase regulator activity; nucleoside-triphosphatase regulator activity; enzyme regulator activity; dna binding; nucleic acid binding; binding
Process: small gtpase mediated signal transduction; regulation of rho protein signal transduction; regulation of ras protein signal transduction; regulation of small gtpase mediated signal transduction; regulation of signal transduction; regulation of cell communication; signal transduction; intracellular signal transduction; biological regulation; regulation of biological process; regulation of cellular process

References:
PMID 14702039, PMID 18669648, PMID 15302935, PMID 7664271, PMID 12486104, PMID 8493579, PMID 9374522, PMID 9790532, PMID 11868160, PMID 17143285, PMID 17143282